Regulon: QorR regulon
Organism: Janibacter sp. HTCC2649
Source: RegPrecise 3
Regulator type: Transcription factor
Regulation mode: repressor
Size: 2 genes in 2 operons
Method: comparative genomics reconstruction; positions are relative to the first gene's start codon
Biological process: Energy metabolism
Regulator family: HxlR
Regulator locus tag: JNB_06539
Regulog: QorR - Micrococcineae

Regulated operons:
Operon qorB
  Site: CGTACCTTACTTCAAAGTGGG at -39 (score 5.9)
  qorB (JNB_06534): Quinone oxidoreductase 2, NAD(P)H dependent (EC 1.6.5.2)
Operon qorR
  Site: CCCACTTTGAAGTAAGGTACG at -42 (score 5.9)
  qorR (JNB_06539): Redox-sensing transcriptional regulator QorR, HxlR family
